Possible Homo sapiens genes, matched automatically to the figure's text: HLA-DRB1, VIT, MTHFR, CBS, CSAD, CAT, MPST

Caption: Simplified scheme of transsulfuration pathway. The mammalians introduce the aminoacid methionine with the diet. The methionine could be converted into homocysteine and back to methionine. Homocysteine acts as a substrate leading to the synthesis of three major final products: H2S, taurine and glutathione. http://www.guidetopharmacology.org/GRAC/FamilyDisplayForward?familyId=279#1446, cysteine aminotransferase; CDO cysteine dioxygenase; CSAD, cysteine sulfonic acid decarboxylase; CSE, cystathionine γ‐lyase; HDD, hypotaurine dyhydrogenase; MPST, 3‐mercaptopyruvate sulfur transferase; MTHFR, methylenetetrahydrofolate reductase.
Paper: Hydrogen sulfide pathway and skeletal muscle: an introductory review. Valentina Vellecco, et al. Br J Pharmacol. 2018 Aug;175(15):3090-3099. PMC6031874, F1
Pathway figure: Simplified scheme of transsulfuration pathway
